lipopolysaccharide, Escherichia coli O111 B4 (part 6 of 12)
Mus musculus, Comparative Toxicogenomics Database, MeSH C440499

- 2',4'-dihydroxy-6'-methoxy-3',5'-dimethylchalcone inhibits the reaction [lipopolysaccharide, Escherichia coli O111 B4 affects the expression of and affects the stability of NFKBIA protein] (PMID 31029725)
- 5,6,7-trimethoxyflavone inhibits the reaction [lipopolysaccharide, Escherichia coli O111 B4 results in increased phosphorylation of and results in increased degradation of NFKBIA protein] (PMID 24161485)
- alkannin inhibits the reaction [lipopolysaccharide, Escherichia coli O111 B4 results in increased phosphorylation of NFKBIA protein] (PMID 30924981)
- bicyclol inhibits the reaction [lipopolysaccharide, Escherichia coli O111 B4 results in increased phosphorylation of NFKBIA protein] (PMID 38735591)
- Caffeine inhibits the reaction [lipopolysaccharide, Escherichia coli O111 B4 results in increased phosphorylation of NFKBIA protein] (PMID 26852703)
- deoxynivalenol inhibits the reaction [lipopolysaccharide, Escherichia coli O111 B4 results in increased phosphorylation of NFKBIA protein] (PMID 26961612)
- Dexamethasone inhibits the reaction [lipopolysaccharide, Escherichia coli O111 B4 results in increased phosphorylation of NFKBIA protein] (PMID 30924981)
- diallyl disulfide inhibits the reaction [lipopolysaccharide, Escherichia coli O111 B4 results in increased phosphorylation of NFKBIA protein] (PMID 34896185)
- fasudil inhibits the reaction [lipopolysaccharide, Escherichia coli O111 B4 results in increased phosphorylation of NFKBIA protein] (PMID 30924981)
- Genistein analog inhibits the reaction [lipopolysaccharide, Escherichia coli O111 B4 affects the localization of NFKBIA protein] (PMID 25447760)
- Genistein analog inhibits the reaction [lipopolysaccharide, Escherichia coli O111 B4 results in increased degradation of NFKBIA protein] (PMID 25447760)
- Glycyrrhetinic Acid inhibits the reaction [[lipopolysaccharide, Escherichia coli O111 B4 co-treated with Galactosamine] results in increased phosphorylation of NFKBIA protein] (PMID 28213090)
- isoliquiritigenin inhibits the reaction [lipopolysaccharide, Escherichia coli O111 B4 results in increased degradation of and results in increased phosphorylation of NFKBIA protein] (PMID 18295200)
- labdanolic acid methyl ester inhibits the reaction [lipopolysaccharide, Escherichia coli O111 B4 results in increased phosphorylation of NFKBIA protein] (PMID 22036724)
- lipopolysaccharide, Escherichia coli O111 B4 affects the expression of and affects the stability of NFKBIA protein (PMID 31029725)
- [lipopolysaccharide, Escherichia coli O111 B4 co-treated with Galactosamine] results in increased phosphorylation of NFKBIA protein (PMID 28213090)
- lipopolysaccharide, Escherichia coli O111 B4 results in increased activity of [NFKBIA protein binds to RELA protein] (PMID 12095131)
- lipopolysaccharide, Escherichia coli O111 B4 results in increased degradation of and results in increased phosphorylation of NFKBIA protein (PMID 18295200, 30654100)
- lipopolysaccharide, Escherichia coli O111 B4 results in increased phosphorylation of and results in increased degradation of NFKBIA protein (PMID 23597450, 24161485, 24675710)
- mangiferin analog inhibits the reaction [lipopolysaccharide, Escherichia coli O111 B4 results in decreased expression of NFKBIA protein] (PMID 27474068)
- methyl palmitate inhibits the reaction [lipopolysaccharide, Escherichia coli O111 B4 results in increased phosphorylation of NFKBIA protein] (PMID 21575650)
- nuciferine inhibits the reaction [lipopolysaccharide, Escherichia coli O111 B4 results in increased phosphorylation of NFKBIA protein] (PMID 36577154)
- pipoxolan inhibits the reaction [lipopolysaccharide, Escherichia coli O111 B4 affects the localization of NFKBIA protein] (PMID 32677756)
- pipoxolan inhibits the reaction [lipopolysaccharide, Escherichia coli O111 B4 results in increased phosphorylation of NFKBIA protein] (PMID 32677756)
- Plant Extracts inhibits the reaction [lipopolysaccharide, Escherichia coli O111 B4 results in increased phosphorylation of NFKBIA protein] (PMID 21537903)
- Plant Preparations inhibits the reaction [lipopolysaccharide, Escherichia coli O111 B4 results in increased phosphorylation of and results in increased degradation of NFKBIA protein] (PMID 24675710)
- prunetin inhibits the reaction [lipopolysaccharide, Escherichia coli O111 B4 results in increased phosphorylation of and results in increased degradation of NFKBIA protein] (PMID 23597450)
- Quercetin inhibits the reaction [lipopolysaccharide, Escherichia coli O111 B4 results in increased degradation of NFKBIA protein] (PMID 19265175)
- Quercetin inhibits the reaction [lipopolysaccharide, Escherichia coli O111 B4 results in increased phosphorylation of NFKBIA protein] (PMID 23353651)
- Selenium inhibits the reaction [lipopolysaccharide, Escherichia coli O111 B4 results in decreased expression of NFKBIA protein] (PMID 17439952)
- sodium arsenite inhibits the reaction [lipopolysaccharide, Escherichia coli O111 B4 results in decreased expression of NFKBIA protein] (PMID 10896383, 12095131)
- sodium arsenite inhibits the reaction [lipopolysaccharide, Escherichia coli O111 B4 results in increased degradation of NFKBIA protein] (PMID 10896383)
- sodium arsenite promotes the reaction [lipopolysaccharide, Escherichia coli O111 B4 results in increased expression of NFKBIA mRNA] (PMID 10896383)
- TOLLIP protein affects the reaction [Quercetin inhibits the reaction [lipopolysaccharide, Escherichia coli O111 B4 results in increased phosphorylation of NFKBIA protein]] (PMID 23353651)
- wogonin inhibits the reaction [lipopolysaccharide, Escherichia coli O111 B4 results in increased degradation of NFKBIA protein] (PMID 26213241)
- zingerone inhibits the reaction [lipopolysaccharide, Escherichia coli O111 B4 results in decreased expression of NFKBIA protein] (PMID 29289488)
- labdanolic acid methyl ester inhibits the reaction [lipopolysaccharide, Escherichia coli O111 B4 results in increased phosphorylation of NFKBIB protein] (PMID 22036724)
- Curcumin inhibits the reaction [[Ovalbumin co-treated with lipopolysaccharide, Escherichia coli O111 B4] results in increased expression of NLRP3 mRNA] (PMID 34998855)
- [Dexamethasone co-treated with Curcumin] inhibits the reaction [[Ovalbumin co-treated with lipopolysaccharide, Escherichia coli O111 B4] results in increased expression of NLRP3 mRNA] (PMID 34998855)
- [Dexamethasone co-treated with Curcumin] inhibits the reaction [[Ovalbumin co-treated with lipopolysaccharide, Escherichia coli O111 B4] results in increased expression of NLRP3 protein] (PMID 34998855)
- Dexamethasone inhibits the reaction [[Ovalbumin co-treated with lipopolysaccharide, Escherichia coli O111 B4] results in increased expression of NLRP3 mRNA] (PMID 34998855)
- diallyl disulfide inhibits the reaction [lipopolysaccharide, Escherichia coli O111 B4 results in increased expression of NLRP3 protein] (PMID 34896185)
- imoxin inhibits the reaction [lipopolysaccharide, Escherichia coli O111 B4 results in increased expression of NLRP3 protein] (PMID 30548229)
- nuciferine inhibits the reaction [lipopolysaccharide, Escherichia coli O111 B4 results in increased expression of NLRP3 protein] (PMID 36577154)
- [Ovalbumin co-treated with lipopolysaccharide, Escherichia coli O111 B4] results in increased expression of NLRP3 mRNA (PMID 34998855)
- [Ovalbumin co-treated with lipopolysaccharide, Escherichia coli O111 B4] results in increased expression of NLRP3 protein (PMID 34998855)
- 18alpha-glycyrrhetinic acid inhibits the reaction [lipopolysaccharide, Escherichia coli O111 B4 results in increased expression of NOS2 mRNA] (PMID 21644799)
- 18alpha-glycyrrhetinic acid inhibits the reaction [lipopolysaccharide, Escherichia coli O111 B4 results in increased expression of NOS2 protein] (PMID 21644799)
- 2-(7-(3,4-dimethoxyphenyl)imidazo(1,2-c)pyrimidin-5-ylamino)nicotinamide inhibits the reaction [lipopolysaccharide, Escherichia coli O111 B4 results in increased expression of NOS2 mRNA] (PMID 35681471)
- 2-(7-(3,4-dimethoxyphenyl)imidazo(1,2-c)pyrimidin-5-ylamino)nicotinamide inhibits the reaction [lipopolysaccharide, Escherichia coli O111 B4 results in increased expression of NOS2 protein] (PMID 35681471)
- 2'-benzoyloxycinnamaldehyde inhibits the reaction [lipopolysaccharide, Escherichia coli O111 B4 results in increased expression of NOS2 mRNA] (PMID 20933287)
- [3,4-di-O-caffeoylquinic acid co-treated with 3,5-dicaffeoylquinic acid co-treated with 4,5-dicaffeoyl quinic acid] inhibits the reaction [lipopolysaccharide, Escherichia coli O111 B4 results in increased expression of NOS2 mRNA] (PMID 30654100)
- [3,4-di-O-caffeoylquinic acid co-treated with 3,5-dicaffeoylquinic acid co-treated with 4,5-dicaffeoyl quinic acid] inhibits the reaction [lipopolysaccharide, Escherichia coli O111 B4 results in increased expression of NOS2 protein] (PMID 30654100)
- 5,6,7-trimethoxyflavone inhibits the reaction [lipopolysaccharide, Escherichia coli O111 B4 results in increased expression of NOS2 mRNA] (PMID 24161485)
- 5,6,7-trimethoxyflavone inhibits the reaction [lipopolysaccharide, Escherichia coli O111 B4 results in increased expression of NOS2 protein] (PMID 24161485)
- [5,6,7-trimethoxyflavone inhibits the reaction [lipopolysaccharide, Escherichia coli O111 B4 results in increased expression of NOS2 protein]] which results in decreased abundance of Nitric Oxide (PMID 24161485)
- aloe emodin inhibits the reaction [lipopolysaccharide, Escherichia coli O111 B4 results in increased expression of NOS2 mRNA] (PMID 19352036)
- alpha-chaconine inhibits the reaction [lipopolysaccharide, Escherichia coli O111 B4 results in increased expression of NOS2 mRNA] (PMID 25913072)
- alpha-chaconine inhibits the reaction [lipopolysaccharide, Escherichia coli O111 B4 results in increased expression of NOS2 protein] (PMID 25913072)
- [Aluminum co-treated with Copper] inhibits the reaction [lipopolysaccharide, Escherichia coli O111 B4 results in increased expression of NOS2 mRNA] (PMID 23690655)
- arctigenin inhibits the reaction [lipopolysaccharide, Escherichia coli O111 B4 results in increased expression of NOS2 mRNA] (PMID 21426947)
- arctigenin inhibits the reaction [lipopolysaccharide, Escherichia coli O111 B4 results in increased expression of NOS2 protein] (PMID 21426947)
- biochanin A inhibits the reaction [lipopolysaccharide, Escherichia coli O111 B4 results in increased expression of NOS2 protein] (PMID 38764152)
- bisphenol A inhibits the reaction [[lipopolysaccharide, Escherichia coli O111 B4 results in increased expression of NOS2 mRNA] which results in increased chemical synthesis of Nitric Oxide] (PMID 12860292)
- Caffeine inhibits the reaction [lipopolysaccharide, Escherichia coli O111 B4 results in increased expression of NOS2 mRNA] (PMID 26852703)
- Caffeine inhibits the reaction [lipopolysaccharide, Escherichia coli O111 B4 results in increased expression of NOS2 protein] (PMID 26852703)
- cirsilineol inhibits the reaction [lipopolysaccharide, Escherichia coli O111 B4 results in increased expression of NOS2 mRNA] (PMID 33949057)
- cirsilineol inhibits the reaction [lipopolysaccharide, Escherichia coli O111 B4 results in increased expression of NOS2 protein] (PMID 33949057)
- coniferaldehyde inhibits the reaction [lipopolysaccharide, Escherichia coli O111 B4 results in increased expression of NOS2 mRNA] (PMID 27378624)
- coniferaldehyde inhibits the reaction [lipopolysaccharide, Escherichia coli O111 B4 results in increased expression of NOS2 protein] (PMID 27378624)
- Curcumin inhibits the reaction [lipopolysaccharide, Escherichia coli O111 B4 results in increased expression of NOS2 mRNA] (PMID 25387343)
- deoxynivalenol inhibits the reaction [lipopolysaccharide, Escherichia coli O111 B4 results in increased expression of NOS2 mRNA] (PMID 19857559)
- deoxynivalenol inhibits the reaction [lipopolysaccharide, Escherichia coli O111 B4 results in increased expression of NOS2 protein] (PMID 19857559)
- Dexamethasone inhibits the reaction [lipopolysaccharide, Escherichia coli O111 B4 results in increased expression of NOS2 protein] (PMID 25080890)
- diallyl disulfide inhibits the reaction [lipopolysaccharide, Escherichia coli O111 B4 results in increased expression of NOS2 mRNA] (PMID 34896185)
- Dronabinol inhibits the reaction [lipopolysaccharide, Escherichia coli O111 B4 results in increased expression of NOS2 mRNA] (PMID 32385136)
- Drugs, Chinese Herbal inhibits the reaction [lipopolysaccharide, Escherichia coli O111 B4 results in increased expression of NOS2 mRNA] (PMID 23178662)
- Edaravone inhibits the reaction [lipopolysaccharide, Escherichia coli O111 B4 results in increased expression of NOS2 mRNA] (PMID 18496239)
- Edaravone inhibits the reaction [lipopolysaccharide, Escherichia coli O111 B4 results in increased expression of NOS2 protein] (PMID 18496239)
- ethyl 6-(N-(2-chloro-4-fluorophenyl)sulfamoyl)cyclohex-1-ene-1-carboxylate inhibits the reaction [lipopolysaccharide, Escherichia coli O111 B4 results in increased expression of NOS2 protein] (PMID 34516974)
- feruloyltyramine analog inhibits the reaction [lipopolysaccharide, Escherichia coli O111 B4 results in increased expression of NOS2 mRNA] (PMID 25843058)
- [Formaldehyde affects the susceptibility to lipopolysaccharide, Escherichia coli O111 B4] which affects the activity of NOS2 protein (PMID 37638564)
- Fulvestrant inhibits the reaction [bisphenol A inhibits the reaction [lipopolysaccharide, Escherichia coli O111 B4 results in increased expression of NOS2 mRNA]] (PMID 12860292)
- Genistein analog inhibits the reaction [lipopolysaccharide, Escherichia coli O111 B4 results in increased expression of NOS2 protein] (PMID 25447760)
- [Glucose co-treated with lipopolysaccharide, Escherichia coli O111 B4] results in increased expression of NOS2 protein (PMID 29753610)
- Glycyrrhizic Acid inhibits the reaction [lipopolysaccharide, Escherichia coli O111 B4 results in increased expression of NOS2 mRNA] (PMID 21644799)
- Glycyrrhizic Acid inhibits the reaction [lipopolysaccharide, Escherichia coli O111 B4 results in increased expression of NOS2 protein] (PMID 21644799)
- GSK-J4 inhibits the reaction [lipopolysaccharide, Escherichia coli O111 B4 results in increased expression of NOS2 protein] (PMID 36537648)
- harpagide inhibits the reaction [lipopolysaccharide, Escherichia coli O111 B4 results in increased expression of NOS2 protein] (PMID 34516974)
- isoliquiritigenin inhibits the reaction [lipopolysaccharide, Escherichia coli O111 B4 results in increased expression of NOS2 mRNA] (PMID 18295200)
- isoliquiritigenin inhibits the reaction [lipopolysaccharide, Escherichia coli O111 B4 results in increased expression of NOS2 protein] (PMID 18295200)
- (+)-JQ1 compound inhibits the reaction [lipopolysaccharide, Escherichia coli O111 B4 results in increased expression of NOS2 mRNA] (PMID 24799421)
- kaempferol inhibits the reaction [lipopolysaccharide, Escherichia coli O111 B4 results in increased expression of NOS2 mRNA] (PMID 19352036)
- labdanolic acid methyl ester inhibits the reaction [lipopolysaccharide, Escherichia coli O111 B4 results in increased expression of NOS2 mRNA] (PMID 22036724)
- labdanolic acid methyl ester inhibits the reaction [lipopolysaccharide, Escherichia coli O111 B4 results in increased expression of NOS2 protein] (PMID 22036724)
- lipopolysaccharide, Escherichia coli O111 B4 results in increased expression of and results in increased activity of NOS2 protein (PMID 21381754)
- [lipopolysaccharide, Escherichia coli O111 B4 results in increased expression of NOS2 mRNA] which results in increased chemical synthesis of Nitric Oxide (PMID 12860292)
- manganese chloride promotes the reaction [lipopolysaccharide, Escherichia coli O111 B4 results in increased expression of NOS2 protein] (PMID 21963524)
- mangiferin analog inhibits the reaction [lipopolysaccharide, Escherichia coli O111 B4 results in increased expression of NOS2 protein] (PMID 27474068)
- N-(3-chlorophenyl)-2-(4-((2,4-dioxothiazolidin-5-ylidene)methyl)phenoxy)acetamide inhibits the reaction [lipopolysaccharide, Escherichia coli O111 B4 results in increased activity of NOS2 protein] (PMID 21381754)
- nivalenol inhibits the reaction [lipopolysaccharide, Escherichia coli O111 B4 results in increased expression of NOS2 mRNA] (PMID 19857559)
- nivalenol inhibits the reaction [lipopolysaccharide, Escherichia coli O111 B4 results in increased expression of NOS2 protein] (PMID 19857559)
- nuciferine inhibits the reaction [lipopolysaccharide, Escherichia coli O111 B4 results in increased expression of NOS2 mRNA] (PMID 36577154)
- nuciferine inhibits the reaction [lipopolysaccharide, Escherichia coli O111 B4 results in increased expression of NOS2 protein] (PMID 36577154)
- phenethyl isothiocyanate inhibits the reaction [lipopolysaccharide, Escherichia coli O111 B4 results in increased expression of NOS2 mRNA] (PMID 25387343)
- p-hydroxycinnamaldehyde inhibits the reaction [lipopolysaccharide, Escherichia coli O111 B4 results in increased expression of NOS2 mRNA] (PMID 20933287)
- pipoxolan inhibits the reaction [lipopolysaccharide, Escherichia coli O111 B4 results in increased expression of NOS2 mRNA] (PMID 32677756)
- pipoxolan inhibits the reaction [lipopolysaccharide, Escherichia coli O111 B4 results in increased expression of NOS2 protein] (PMID 32677756)
- Plant Extracts inhibits the reaction [lipopolysaccharide, Escherichia coli O111 B4 results in increased expression of NOS2 mRNA] (PMID 21537903, 31029725)
- Plant Extracts inhibits the reaction [lipopolysaccharide, Escherichia coli O111 B4 results in increased expression of NOS2 protein] (PMID 21537903, 28984087, 31029725)
- Plant Preparations inhibits the reaction [lipopolysaccharide, Escherichia coli O111 B4 results in increased expression of NOS2 mRNA] (PMID 24675710)
- Plant Preparations inhibits the reaction [lipopolysaccharide, Escherichia coli O111 B4 results in increased expression of NOS2 protein] (PMID 24675710)
- PRKN affects the reaction [lipopolysaccharide, Escherichia coli O111 B4 results in increased expression of NOS2 mRNA] (PMID 21858193)
- prunetin inhibits the reaction [lipopolysaccharide, Escherichia coli O111 B4 results in increased expression of NOS2 mRNA] (PMID 23597450)
- prunetin inhibits the reaction [lipopolysaccharide, Escherichia coli O111 B4 results in increased expression of NOS2 protein] (PMID 23597450)
- [prunetin results in decreased expression of NOS2 mRNA] inhibits the reaction [lipopolysaccharide, Escherichia coli O111 B4 results in increased chemical synthesis of Nitric Oxide] (PMID 23597450)
- Quercetin inhibits the reaction [lipopolysaccharide, Escherichia coli O111 B4 results in increased expression of NOS2 mRNA] (PMID 19352036)
- Quercetin inhibits the reaction [lipopolysaccharide, Escherichia coli O111 B4 results in increased expression of NOS2 protein] (PMID 23353651)
- Resveratrol inhibits the reaction [lipopolysaccharide, Escherichia coli O111 B4 results in increased expression of NOS2 protein] (PMID 27052214)
- Rutin inhibits the reaction [lipopolysaccharide, Escherichia coli O111 B4 results in increased expression of NOS2 protein] (PMID 25080890)
- Silymarin inhibits the reaction [[Glucose co-treated with lipopolysaccharide, Escherichia coli O111 B4] results in increased expression of NOS2 protein] (PMID 29753610)
- Silymarin inhibits the reaction [lipopolysaccharide, Escherichia coli O111 B4 results in increased expression of NOS2 protein] (PMID 29753610)
- SYP-5 compound affects the reaction [[Formaldehyde affects the susceptibility to lipopolysaccharide, Escherichia coli O111 B4] which affects the activity of NOS2 protein] (PMID 37638564)
- tetrahydrocannabivarin 9 inhibits the reaction [lipopolysaccharide, Escherichia coli O111 B4 results in increased expression of NOS2 protein] (PMID 27498155)
- TOLLIP protein affects the reaction [Quercetin inhibits the reaction [lipopolysaccharide, Escherichia coli O111 B4 results in increased expression of NOS2 protein]] (PMID 23353651)
- wogonin inhibits the reaction [lipopolysaccharide, Escherichia coli O111 B4 results in increased expression of NOS2 protein] (PMID 26892447)
- zerumbone inhibits the reaction [lipopolysaccharide, Escherichia coli O111 B4 results in increased expression of NOS2 protein] (PMID 28442377)
- Dexamethasone inhibits the reaction [lipopolysaccharide, Escherichia coli O111 B4 results in decreased expression of NQO1 protein] (PMID 38729284)
- diallyl disulfide inhibits the reaction [lipopolysaccharide, Escherichia coli O111 B4 results in decreased expression of NQO1 mRNA] (PMID 34896185)
- diallyl disulfide inhibits the reaction [lipopolysaccharide, Escherichia coli O111 B4 results in decreased expression of NQO1 protein] (PMID 34896185)
- diallyl disulfide promotes the reaction [lipopolysaccharide, Escherichia coli O111 B4 results in increased expression of NQO1 protein] (PMID 34896185)
- forsythiaside inhibits the reaction [lipopolysaccharide, Escherichia coli O111 B4 results in decreased expression of NQO1 protein] (PMID 38729284)
- NT5E protein affects the reaction [nimesulide inhibits the reaction [lipopolysaccharide, Escherichia coli O111 B4 results in increased abundance of Nitrites]] (PMID 27188793)
- Dexamethasone inhibits the reaction [lipopolysaccharide, Escherichia coli O111 B4 results in decreased expression of OCLN protein] (PMID 38729284)
- forsythiaside inhibits the reaction [lipopolysaccharide, Escherichia coli O111 B4 results in decreased expression of OCLN protein] (PMID 38729284)
- kaempferol inhibits the reaction [lipopolysaccharide, Escherichia coli O111 B4 results in decreased expression of OCLN protein] (PMID 38823539)
- bromotriethylstannane inhibits the reaction [lipopolysaccharide, Escherichia coli O111 B4 results in decreased expression of P2RX7 mRNA] (PMID 33929904)
- lipopolysaccharide, Escherichia coli O111 B4 inhibits the reaction [Glucose results in increased expression of PDX1 mRNA] (PMID 22558381)
- TLR4 affects the reaction [lipopolysaccharide, Escherichia coli O111 B4 inhibits the reaction [Glucose results in increased expression of PDX1 mRNA]] (PMID 22558381)
- [2-(4-morpholinyl)-8-phenyl-4H-1-benzopyran-4-one co-treated with forsythiaside] inhibits the reaction [lipopolysaccharide, Escherichia coli O111 B4 results in increased phosphorylation of PIK3CB protein] (PMID 38729284)
- 2-(4-morpholinyl)-8-phenyl-4H-1-benzopyran-4-one inhibits the reaction [lipopolysaccharide, Escherichia coli O111 B4 results in increased phosphorylation of PIK3CB protein] (PMID 38729284)
- Dexamethasone inhibits the reaction [lipopolysaccharide, Escherichia coli O111 B4 results in increased phosphorylation of PIK3CB protein] (PMID 38729284)
- forsythiaside inhibits the reaction [lipopolysaccharide, Escherichia coli O111 B4 results in increased phosphorylation of PIK3CB protein] (PMID 38729284)
- PINK1 protein affects the reaction [lipopolysaccharide, Escherichia coli O111 B4 results in increased expression of PRKN protein] (PMID 36804394)
- PINK1 protein results in decreased susceptibility to lipopolysaccharide, Escherichia coli O111 B4 (PMID 36804394)
- PLCG1 protein affects the reaction [lipopolysaccharide, Escherichia coli O111 B4 results in decreased expression of PLCG1 protein] (PMID 36804394)
- lipopolysaccharide, Escherichia coli O111 B4 inhibits the reaction [POMC protein modified form results in increased secretion of Corticosterone] (PMID 27052214)
- Resveratrol inhibits the reaction [lipopolysaccharide, Escherichia coli O111 B4 inhibits the reaction [POMC protein modified form results in increased secretion of Corticosterone]] (PMID 27052214)
- [Ethanol co-treated with lipopolysaccharide, Escherichia coli O111 B4] results in decreased expression of PPARA mRNA (PMID 18703563)
- SPP1 protein affects the reaction [[Ethanol co-treated with lipopolysaccharide, Escherichia coli O111 B4] results in decreased expression of PPARA mRNA] (PMID 18703563)
- PPARG protein promotes the reaction [Selenium inhibits the reaction [lipopolysaccharide, Escherichia coli O111 B4 results in increased expression of PTGS2 protein]] (PMID 17439952)
- Selenium promotes the reaction [lipopolysaccharide, Escherichia coli O111 B4 results in increased activity of PPARG protein] (PMID 17439952)
- [lipopolysaccharide, Escherichia coli O111 B4 co-treated with Okadaic Acid co-treated with Fingolimod Hydrochloride co-treated with Memantine] results in increased expression of PPP2CA mRNA (PMID 33069748)
- [lipopolysaccharide, Escherichia coli O111 B4 co-treated with Okadaic Acid co-treated with Fingolimod Hydrochloride co-treated with Memantine] results in increased expression of PPP2CA protein (PMID 33069748)
- [lipopolysaccharide, Escherichia coli O111 B4 co-treated with Okadaic Acid co-treated with Fingolimod Hydrochloride] results in decreased expression of PPP2CA protein (PMID 33069748)
- [lipopolysaccharide, Escherichia coli O111 B4 co-treated with Okadaic Acid co-treated with Fingolimod Hydrochloride] results in increased expression of PPP2CA mRNA (PMID 33069748)
- Glucose promotes the reaction [lipopolysaccharide, Escherichia coli O111 B4 results in increased phosphorylation of PRKCA protein] (PMID 29753610)
- Silymarin promotes the reaction [lipopolysaccharide, Escherichia coli O111 B4 results in increased phosphorylation of PRKCA protein] (PMID 29753610)
- PRKN affects the reaction [lipopolysaccharide, Escherichia coli O111 B4 results in increased expression of TNF mRNA] (PMID 21858193)
- Methylthiouracil inhibits the reaction [lipopolysaccharide, Escherichia coli O111 B4 results in increased expression of PROCR protein modified form] (PMID 26298005)
- PTGES results in increased susceptibility to lipopolysaccharide, Escherichia coli O111 B4 (PMID 25164664)
- Aspirin promotes the reaction [lipopolysaccharide, Escherichia coli O111 B4 results in decreased expression of PTGS1 protein] (PMID 21513785)
- Indomethacin promotes the reaction [lipopolysaccharide, Escherichia coli O111 B4 results in decreased expression of PTGS1 protein] (PMID 21513785)
- mitragynine promotes the reaction [lipopolysaccharide, Escherichia coli O111 B4 results in decreased expression of PTGS1 protein] (PMID 21513785)
- PTGS1 protein promotes the reaction [lipopolysaccharide, Escherichia coli O111 B4 results in increased abundance of 15-deoxy-delta(12,14)-prostaglandin J2] (PMID 17439952)
- 18alpha-glycyrrhetinic acid inhibits the reaction [lipopolysaccharide, Escherichia coli O111 B4 results in increased expression of PTGS2 mRNA] (PMID 21644799)
- 18alpha-glycyrrhetinic acid inhibits the reaction [lipopolysaccharide, Escherichia coli O111 B4 results in increased expression of PTGS2 protein] (PMID 21644799)
- 2-(7-(3,4-dimethoxyphenyl)imidazo(1,2-c)pyrimidin-5-ylamino)nicotinamide inhibits the reaction [lipopolysaccharide, Escherichia coli O111 B4 results in increased expression of PTGS2 mRNA] (PMID 35681471)
- 2-(7-(3,4-dimethoxyphenyl)imidazo(1,2-c)pyrimidin-5-ylamino)nicotinamide inhibits the reaction [lipopolysaccharide, Escherichia coli O111 B4 results in increased expression of PTGS2 protein] (PMID 35681471)
- [3,4-di-O-caffeoylquinic acid co-treated with 3,5-dicaffeoylquinic acid co-treated with 4,5-dicaffeoyl quinic acid] inhibits the reaction [lipopolysaccharide, Escherichia coli O111 B4 results in increased expression of PTGS2 mRNA] (PMID 30654100)
- [3,4-di-O-caffeoylquinic acid co-treated with 3,5-dicaffeoylquinic acid co-treated with 4,5-dicaffeoyl quinic acid] inhibits the reaction [lipopolysaccharide, Escherichia coli O111 B4 results in increased expression of PTGS2 protein] (PMID 30654100)
- 5,6,7-trimethoxyflavone inhibits the reaction [lipopolysaccharide, Escherichia coli O111 B4 results in increased expression of PTGS2 mRNA] (PMID 24161485)
- 5,6,7-trimethoxyflavone inhibits the reaction [lipopolysaccharide, Escherichia coli O111 B4 results in increased expression of PTGS2 protein] (PMID 24161485)
- [5,6,7-trimethoxyflavone inhibits the reaction [lipopolysaccharide, Escherichia coli O111 B4 results in increased expression of PTGS2 protein]] which results in decreased abundance of Dinoprostone (PMID 24161485)
- aloe emodin inhibits the reaction [lipopolysaccharide, Escherichia coli O111 B4 results in increased expression of PTGS2 mRNA] (PMID 19352036)
- alpha-chaconine inhibits the reaction [lipopolysaccharide, Escherichia coli O111 B4 results in increased expression of PTGS2 mRNA] (PMID 25913072)
- alpha-chaconine inhibits the reaction [lipopolysaccharide, Escherichia coli O111 B4 results in increased expression of PTGS2 protein] (PMID 25913072)
- [Aluminum co-treated with Copper] inhibits the reaction [lipopolysaccharide, Escherichia coli O111 B4 results in increased expression of PTGS2 mRNA] (PMID 23690655)
- arctigenin inhibits the reaction [lipopolysaccharide, Escherichia coli O111 B4 results in increased expression of PTGS2 protein] (PMID 21426947)
- Aspirin inhibits the reaction [lipopolysaccharide, Escherichia coli O111 B4 results in increased expression of PTGS2 mRNA] (PMID 21513785)
